Organism: Staphylococcus haemolyticus (strain JCSC1435)

Member: S-adenosylmethionine:tRNA ribosyltransferase-isomerase, gene queA (SH1281), UniProt Q4L6Y5, EC 2.4.99.17
  7-aminomethyl-7-carbaguanosine(34) in tRNA + S-adenosyl-L-methionine = epoxyqueuosine(34) in tRNA + adenine + L-methionine + 2 H(+) [RHEA:32155]
  Location: Cytoplasm
  Function: Transfers and isomerizes the ribose moiety from AdoMet to the 7-aminomethyl group of 7-deazaguanine (preQ1-tRNA) to give epoxyqueuosine (oQ-tRNA).
  Evidence for the pathway: by sequence model
Member: NADPH-dependent 7-cyano-7-deazaguanine reductase, gene queF (SH2165), UniProt Q4L4F1, EC 1.7.1.13
  7-aminomethyl-7-carbaguanine + 2 NADP(+) = 7-cyano-7-carbaguanine + 2 NADPH + 3 H(+) [RHEA:13409]
  Location: Cytoplasm
  Evidence for the pathway: by sequence model
Member: Queuine tRNA-ribosyltransferase, gene tgt (SH1282), UniProt Q4L6Y4, EC 2.4.2.29
  7-aminomethyl-7-carbaguanine + guanosine(34) in tRNA = 7-aminomethyl-7-carbaguanosine(34) in tRNA + guanine [RHEA:24104]
  Cofactors: Zn(2+)
  Function: Catalyzes the base-exchange of a guanine (G) residue with the queuine precursor 7-aminomethyl-7-deazaguanine (PreQ1) at position 34 (anticodon wobble position) in tRNAs with GU(N) anticodons (tRNA-Asp, -Asn, -His and -Tyr). Catalysis occurs through a double-displacement mechanism. The nucleophile active site attacks the C1' of nucleotide 34 to detach the guanine base from the RNA, forming a covalent enzyme-RNA intermediate. The proton acceptor active site deprotonates the incoming PreQ1, allowing a nucleophilic attack on the C1' of the ribose to form the product. After dissociation, two additional enzymatic reactions on the tRNA convert PreQ1 to queuine (Q), resulting in the hypermodified nucleoside queuosine (7-(((4,5-cis-dihydroxy-2-cyclopenten-1-yl)amino)methyl)-7-deazaguanosine).
  Evidence for the pathway: by sequence model

Pathway: tRNA-queuosine biosynthesis (trna modification) in Staphylococcus haemolyticus (strain JCSC1435).
